MNXR160827: Phosphatidylinositol specific phospholipase C (18:2(9Z,12Z)/18:2(9Z,12Z))

Reaction: 1-Phosphatidyl-1D-myo-inositol 4,5-bisphosphate(18:2(9Z,12Z)/18:2(9Z,12Z)) (MNXM1093654) + H2O (WATER) = 1D-myo-inositol 1,4,5-trisphosphate (MNXM1103971) + 1,2-Diacyl-sn-glycerol (dioctadec-9-12-dienoyl, n-C18 2) (MNXM147347)
Not balanced or not checked.
Compounds:
- 1-Phosphatidyl-1D-myo-inositol 4,5-bisphosphate(18:2(9Z,12Z)/18:2(9Z,12Z)) (MNXM1093654; biggM:pail45p182_9_12)
- H2O (WATER; mnx:WATER), H2O, charge 0, SMILES [H]O[H]
- 1D-myo-inositol 1,4,5-trisphosphate (MNXM1103971; chebi:203600), C6H9O15P3, charge -6, SMILES O=P([O-])([O-])O[C@@H]1[C@H](O)[C@H](O)[C@@H](OP(=O)([O-])[O-])[C@H](OP(=O)([O-])[O-])[C@H]1O
- 1,2-Diacyl-sn-glycerol (dioctadec-9-12-dienoyl, n-C18 2) (MNXM147347; biggM:12dgr182_9_12)

The same reaction in each source database:
- BiGG PIPLC_LNA_LNA_c (Phosphatidylinositol specific phospholipase C (18:2(9Z,12Z)/18:2(9Z,12Z))): H+ + 1D myo Inositol 1 4 5 trisphosphate C6H9O15P3 + 1,2-Diacyl-sn-glycerol (dioctadec-9-12-dienoyl, n-C18 2) = H2O H2O + 1-Phosphatidyl-1D-myo-inositol 4,5-bisphosphate(18:2(9Z,12Z)/18:2(9Z,12Z))
